MIBiG BGC0000414: quinocarcin

Organism: Streptomyces melanovinaceus (NCBI taxon 1182637)
Biosynthetic class: NRPS, Type I
Locus: AB819321.1
Annotation: completeness unknown, quality questionable.

Compounds
quinocarcin: C18H22N2O4, 330.1580 Da; SMILES CN1[C@H]2C[C@H]([C@@H]1[C@@H]3CC4=C([C@H]5N3[C@@H]2OC5)C(=CC=C4)OC)C(=O)O; bioactivity: cytotoxic; database ids pubchem:158486

Genes, in cluster order
qcn1 (BAO84850.1; 492 aa, + strand): putative peptidase
qcn2 (BAO84851.1; 913 aa, + strand): putative dehydrogenase. predicted role: biosynthetic, additional
qcn3 (BAO84852.1; 315 aa, + strand): putative molybdopterin dehydrogenase, FAD-binding protein
qcn4 (BAO84853.1; 292 aa, - strand): putative monooxygenase
qcn5 (BAO84854.1; 209 aa, - strand): putative methyltransferase. predicted role: biosynthetic, additional
qcn6 (BAO84855.1; 864 aa, + strand): putative UV-repair protein. predicted role: transport
qcn7 (BAO84856.1; 314 aa, + strand): putative dehydrogenase alpha subunit. predicted role: biosynthetic, additional; domains DXP_synthase_N, TPP_enzyme_C
qcn8 (BAO84857.1; 76 aa, + strand): putative phosphopantetheine binding protein. predicted role: biosynthetic, additional; domain order PP-binding
qcn9 (BAO84858.1; 727 aa, + strand): putative dehydrogenase beta subunit. predicted role: biosynthetic, additional
qcn10 (BAO84859.1; 344 aa, + strand): 3-oxoacyl-(acyl-carrier-protein (acp)) synthase III domain-containing protein. predicted role: biosynthetic, additional; domains fabH
qcn11 (BAO84860.1; 245 aa, - strand): putative N-methyltransferase. predicted role: biosynthetic, additional
qcn12 (BAO84861.1; 1082 aa, - strand): putative non-ribosomal peptide synthetase. predicted role: biosynthetic; domain order Condensation_LCL - AMP-binding - PCP
qcn13 (BAO84862.1; 734 aa, - strand): putative long-chain-fatty-acid-CoA ligase. predicted role: biosynthetic, additional; domain order CAL_domain - PKS_PP
qcn14 (BAO84863.1; 264 aa, + strand): thioesterase domain-containing protein. predicted role: biosynthetic, additional; domain order Thioesterase
qcn15 (BAO84864.1; 1123 aa, + strand): putative non-ribosomal peptide synthetase. predicted role: biosynthetic; domain order Condensation_LCL - AMP-binding - PCP
qcn16 (BAO84865.1; 69 aa, + strand): putative MbtH like protein. predicted role: biosynthetic, additional
qcn17 (BAO84866.1; 1486 aa, + strand): putative non-ribosomal peptide synthetase. predicted role: biosynthetic; domain order Condensation_LCL - AMP-binding - PCP - TD
qcn18 (BAO84867.1; 344 aa, + strand): putative dioxygenase. predicted role: biosynthetic, additional; domain order TauD
qcn19 (BAO84868.1; 905 aa, + strand): putative non-ribosomal peptide synthetase. predicted role: biosynthetic, additional; domain order AMP-binding
qcn20 (BAO84869.1; 290 aa, - strand): AfsR/DnrI/RedD family transcriptional regulator. predicted role: regulatory
qcn21 (BAO84870.1; 175 aa, + strand): putative regulator component
qcn22 (BAO84871.1; 172 aa, + strand): putative regulator component
qcn23 (BAO84872.1; 414 aa, + strand): putative regulator component
qcn24 (BAO84873.1; 429 aa, + strand): major facilitator transporter. predicted role: transport

Assembly line
Modules named Unk have no recorded position, so they may be out of order or listed twice.
Module Unk01 on qcn12 (NRPS type1): adenylation selecting alanine
Module Unk02 on qcn15 (NRPS type1): adenylation selecting glycolic acid
Module Unk03 on qcn17 (NRPS type1): adenylation selecting 4,5-dehydroarginine [ATP-PPi exchange assay [doi:10.1016/j.chembiol.2013.10.011]]
Module Unk04 on qcn19 (NRPS type1): adenylation selecting meta-tyrosine, 3-hydroxy-O-methyl-5-methyltyrosine [ATP-PPi exchange assay [doi:10.1016/j.chembiol.2013.10.011]]

References: PMID 24269153, doi:10.1016/j.chembiol.2013.10.011